Organism: Homo sapiens
Assembly: Heterohexamer

Components:
- RBX1 (E3 ubiquitin-protein ligase RBX1, UniProt P62877), 2 copies
- CUL3 (Cullin-3, UniProt Q13618), 2 copies
- KLHL8 (Kelch-like protein 8, UniProt Q9P2G9), 2 copies

EC: 2.3.2.32
Reactome: R-HSA-976101
Evidence: biological system reconstruction evidence based on inference from background scientific knowledge used in manual assertion (ECO:0005547)
References: PMID 24959344, PMID 35580799, PMID 29249570, PMID 19158078

Complex: CRL3 E3 ubiquitin ligase complex, KLHL8 variant
Complex Portal accession: CPX-8085
Also called: CRL3-KLHL8 complex; BCR E3 ubiquitin ligase complex, KLHL8 variant

E3 ubiquitin ligase which catalyzes the transfer of ubiquitin from an E2 enzyme to a substrate bound to a substrate receptor by promoting the formation of an isopeptide bond between the Ub carboxy-terminus and specific lysine side chains on the substrate. RL3-KLHL8 target proteins include the postsynaptic protein RAPSN (Q13702) required for clustering of nicotinic acetylcholine receptors (nAChRs) at the neuromuscular junction.

Properties: The cullin protein (CUL3) acts as an assembly factor that provides a scaffold for assembly of a RING box-domain protein (RBX1) and a BTB (Bric-a-brac, Tramtrack, and Broad) domain-containing proteins as substrate receptor. The BTB adaptor domain dimerizes and recruits two CUL3 subunits into the CRL3 complex via an 8 amino acid N-terminal extension sequence of CUL3 which enables binding to the 3-box, a two-helix extension of the BTB domain, in a hydrophobic groove centrally located between the BTB and BACK domains of the adaptor. The BTB-containing proteins typically host a second protein-protein interaction domain, so that a single subunit functions as both adaptor and substrate-recognition module.

Gene Ontology: Cul3-RING ubiquitin ligase complex (GO:0031463); ubiquitin protein ligase activity (GO:0061630); proteasome-mediated ubiquitin-dependent protein catabolic process (GO:0043161); ubiquitin binding (GO:0043130)